‘single biochemical mechanism for multiple physiological stressors’ model
Biosynthetic Machinery to Abiotic Stress-Driven Emission: Decoding Multilayer Regulation of Volatile Terpenoids in Plants. Yingying Shan, et al. Antioxidants (Basel). 2025 Jun;14(6). PMC12190140, F2

The ‘single biochemical mechanism for multiple physiological stressors’ model. The model shows how oxidative damage resulting from environmental stress occurs (in purple) and how volatile isoprenoids may exert protective effects through antioxidant activity (in green). Solid lines represent direct reactions, and broken lines represent indirect reactions. Environmental stress (high light, temperature, and ozone exposure) causes oxidative stress (Ox), which results in the production of ROS (for example, hydrogen peroxide, singlet oxygen, and superoxide) and reactive nitrogen species (RNS; for example, nitric oxide, peroxynitrite). These compounds initiate cell signaling directly and also through interactions with the hormonal response network, as well as causing further direct oxidative damage. Different stresses trigger different response pathways. For example, ozone exposure also triggers a response that overlaps with biotic stress responses through the plant hormone network; salicylic acid (SA), jasmonic acid (JA), and ethylene (ET) trigger signal cascades that initiate programmed cell death (PCD), resulting in accelerated senescence via an inappropriate hypersensitive response (HR). Isoprene may act at several different levels to arrest oxidative stress-response processes. (1) Because it is lipophilic, isoprene may physically stabilize hydrophobic interactions in membranes, minimizing lipid peroxidation and reducing oxidative stress and downstream buildup of ROS/RNS. (2) Isoprene may react with ROS/RNS to produce reactive electrophile species (RES) such as methacrolein and methylvinylketone (products of isoprene/ozone reaction), which are known to induce antioxidant and other defenses. If the stressor is itself an ROS (for example, ozone), isoprene may react directly with the stressor. (3) Direct antioxidant behavior (scavenging ROS/RNS) also prevents accumulation to damaging levels, thus preventing further oxidative damage. As a consequence, ROS/RNS-activated signal cascades and PCD pathways that normally result in tissue necrosis are prevented
